Reaction: a-glycopeptide-D-mannosyl-Nsup4sup-N-ace + H2O = a glycopeptide-D-mannosyl-N4-N-acetyl-D-glucosamine + N-acetyl-D-glucosamine-asparagine
Not balanced or not checked.
Compounds:
- a-glycopeptide-D-mannosyl-Nsup4sup-N-ace (MNXM97692; seedM:cpd28367)
- H2O (WATER; mnx:WATER), H2O, charge 0, SMILES [H]O[H]
- a glycopeptide-D-mannosyl-N4-N-acetyl-D-glucosamine (MNXM97693; metacycM:CPD-14375)
- N-acetyl-D-glucosamine-asparagine (MNXM98605; seedM:cpd27609)

The same reaction in each source database:
- ModelSEED: H2O + a-glycopeptide-D-mannosyl-Nsup4sup-N-ace = CPD-14375 + N-acetyl-D-glucosamine-asparagine

Names: endo-beta-N-acetylglucosaminidase L; 3.2.1.96-RXN.c; N,N'-diacetylchitobiosyl beta-N-acetylglucosaminidase; di-N-acetylchitobiosyl beta-N-acetylglucosaminidase; endo-N-acetyl-beta-D-glucosaminidase; endo-N-acetyl-beta-glucosaminidase; endo-beta-(1->4)-N-acetylglucosaminidase; endo-beta-N-acetylglucosaminidase; endo-beta-N-acetylglucosaminidase D; endo-beta-N-acetylglucosaminidase F; endo-beta-N-acetylglucosaminidase H; endo-beta-acetylglucosaminidase; endoglycosidase H; endoglycosidase S; glycopeptide-D-mannosyl-4-N-(N-acetyl-D-glucosaminyl)2-asparagine 1,4-N-acetyl-beta-glucosaminohydrolase; glycopeptide-D-mannosyl-N4-(N-acetyl-D-glucosaminyl)2-asparagine 1,4-N-acetyl-beta-glucosaminohydrolase; mannosyl-glycoprotein 1,4-N-acetamidodeoxy-beta-D-glycohydrolase; mannosyl-glycoprotein endo-beta-N-acetylglucosamidase; mannosyl-glycoprotein endo-beta-N-acetylglucosaminidase
EC numbers: 3.2.1.96 (mannosyl-glycoprotein endo-beta-N-acetylglucosaminidase)
Source identifiers: ModelSEED rxn18008
MetaNetX MNXR196472
